cyanophycin:L-arginine ligase (ADP-forming)
KEGG reaction R09593

Equation:
ATP + [L-Asp(4-L-Arg)]n-L-Asp + L-Arginine <=> ADP + Orthophosphate + [L-Asp(4-L-Arg)]n+1

Compounds:
- ATP (C00002, C10H16N5O13P3)
- ADP (C00008, C10H15N5O10P2)
- Orthophosphate (C00009, H3PO4)
- L-Arginine (C00062, C6H14N4O2)
- [L-Asp(4-L-Arg)]n-L-Asp (C19710, C4H7NO4(C10H17N5O4)n)
- [L-Asp(4-L-Arg)]n+1 (C19713, C10H19N5O5(C10H17N5O4)n)

Substrate-product pairs:
- ATP / ADP (RC00002)
- L-Arginine / [L-Asp(4-L-Arg)]n+1 (RC00064)
- [L-Asp(4-L-Arg)]n-L-Asp / [L-Asp(4-L-Arg)]n+1 (RC00090)

Enzymes:
- cyanophycin synthase (L-arginine-adding) (EC 6.3.2.30)

Cross-references:
- RHEA: 23891
